SKI (v-ski sarcoma viral oncogene homolog (avian))
Signalling relations curated in SPIKE. Organism: Homo sapiens.

Upstream: RNF111 inhibits (-) SKI by ubiquitination [Nagano 2007, PMID 17510063]
Interacts with: SIN3A (Y2H) [PMID 17145710]; GLI3 [PMID 12435627]; RARA [PMID 19341714]; SMAD3 (Y2H) [PMID 10485843, 12857746, 17145710]; SMAD2 [PMID 10485843]; SMAD4 (Y2H) [PMID 10485843, 15231748, 17145710]; NFIX [PMID 9380514]; NCOR1 (Y2H) [PMID 17145710]; RNF111 [PMID 17510063]